Regulated entity: histamine
Type: small molecule
Organism: Homo sapiens
Identifier: CHEBI:18295

Curated causal relations that act on it:
BLOC-1 (complex: SNAPIN, BLOC1S1, BLOC1S3, BLOC1S2, BLOC1S5, DTNBP1, BLOC1S4, BLOC1S6) up-regulates the quantity of histamine (small molecule) by relocalization.
  Evidence (PMID 23805129; Homo sapiens): The multidrug transporter MRP4, a multidrug resistance protein, is found on platelet dense granules and is proposed to transport adenine nucleotides into these granules (Jedlitschky et al., 2004). Uptake of serotonin from platelet cytosol into dense granules is mediated by vesicular monoamine transporter 2 (VMAT2).  VMAT2 also appears to mediate histamine transport into dense granules